Network Pharmacology of Ginseng (Part III): Antitumor Potential of a Fixed Combination of Red Ginseng and Red Sage as Determined by Transcriptomics
Network Pharmacology of Ginseng (Part III): Antitumor Potential of a Fixed Combination of Red Ginseng and Red Sage as Determined by Transcriptomics. Alexander Panossian, et al. Pharmaceuticals (Basel). 2022 Nov;15(11):1345. PMC9696821, F6

The effect of RG–RS on glycolysis: RG–RS strongly downregulates the expression of 8 genes encoding eight enzymes of the glucose metabolic pathway, significantly inhibits the HIF-1α signaling pathway, a master regulator of glycolysis, and activates antitumor monophosphate-activated protein kinase (AMPK) suggesting substantial inhibition of the conversion of glucose into lactate (Warburg effect) in cancer that is crucial for proliferation and survival of tumor cells. Downregulated genes are shown in the green color, corresponding enzymes in the blue color: the neuron-specific enolase (NSE) ENO1 gene (−2562-fold change), phosphoglycerate kinase 1 PGK1 gene (−1426-fold change), the pyruvate kinase PKM gene (−1094-fold change), the aldolase ALDOA gene (−855-fold change), the triose phosphate isomerase TPI gene (−810-fold change), phosphofructokinase, encoded by the PFK gene (−730-fold change). HKs—hexokinases HK1, HK2, HK3, HK4, which are encoded by the HK1, HK2, HK3, and HK4 genes; GPI—glucose-6-phosphate isomerase encoded by the GPI gene (+372-fold change); GAPDH: glyceraldehyde 3-phosphate dehydrogenase, encoded by the GAPDH gene; PGAM—phosphoglycerate mutase, encoded by the PGAM gene; LDH—lactate dehydrogenases; which are encoded by LDHA and LDHB genes; GLUT1—glucose transporting proteins encoded by the SLC2 gene; MCTs: lactate transporters encoded by the SLC16 gene. Tumor suppressors are shown in green, and oncogenes are in red. RG–RS inhibits (p > 1.3; z 1.5, ) the oncogenic Hypoxia-inducible factor-1 (HIF-1α) and activates (p > 1.3; z—1.7, ) tumor suppressor adenosine monophosphate-activated protein kinase (AMPK) signaling pathways.

Candidate Homo sapiens genes, from OCR of the figure and alias matching: PGK1, GPI, PKM, ALDOA
Candidate Mus musculus genes, from OCR of the figure and alias matching: Hk, Pgk1, Hif1a, Pkm, tp, Aldoa
